# High-throughput cluster 355
Organism: Saccharomyces cerevisiae S288C
Source: YHTP2008, clusters from affinity purification and mass spectrometry

Subunits:
- DOP1
- MON2

Related known complex: Dop1p-Mon2p complex